MNXR191892: reaction in the MetaNetX namespace

Reaction: monodehydro-L-ascorbate radical (MNXM1106976) + e(-) (MNXM861) = L-ascorbate (MNXM727871)
Not balanced or not checked.

The same reaction in each source database:
- MetaCyc RXN-15597: monodehydroascorbate radical + E- => L-ascorbate
